MNXR95041: Xenobiotic transport

Reaction: 4-nitrophenyl sulfate [side 1] = 4-nitrophenyl sulfate [side 2]
Mass and charge balanced. Transport between compartments.

The same reaction in each source database:
- BiGG 4NPHSFte (Xenobiotic transport): 4-Nitrophenyl sulfate [cytosol] = 4-Nitrophenyl sulfate [extracellular]
- BiGG EX_4nphsf_e (4-Nitrophenyl sulfate exchange): 4-Nitrophenyl sulfate [model boundary] = 4-Nitrophenyl sulfate [extracellular]
- VMH 4NPHSFte: 4-Nitrophenyl sulfate [extracellular] => 4-Nitrophenyl sulfate [cytosol]
